UMP biosynthesis via salvage pathway in Halobacterium salinarum (strain ATCC 29341 / DSM 671 / R1)

Class: Pyrimidine metabolism

Sub-pathway: UMP from uracil
Step 1 of 1: Uracil phosphoribosyltransferase, gene upp (OE_4234R), UniProt B0R7K0, EC 2.4.2.9
  UMP + diphosphate = 5-phospho-alpha-D-ribose 1-diphosphate + uracil [RHEA:13017]
  Cofactors: Mg(2+)
  Regulation: Allosterically activated by GTP.
  Function: Catalyzes the conversion of uracil and 5-phospho-alpha-D-ribose 1-diphosphate (PRPP) to UMP and diphosphate.
  Evidence for the pathway: by sequence model
